IRF8 (interferon regulatory factor 8)
Signalling relations curated in SPIKE. Organism: Homo sapiens.

Member of: IFN regulatory factors (family)
Upstream: STAT1 activates (+) IRF8 by transcription regulation [Hu 2008, PMID 19161415]
Interacts with: SPI1 [PMID 17386941]